IGHE: innate immunity interactions
Curated in InnateDB. Organism: Homo sapiens.

Complex of 3 interactors (physical association). x-ray crystallography, PMID 10917520
FCER1A physically interacts with IGHE (physical interaction). x-ray crystallography, PMID 10917520; x-ray crystallography, PMID 11531339
IGHE interacts with HDAC1 (physical association; IGHE dna). chromatin immunoprecipitation assay, B cell, peripheral blood mononuclear cell, PMID 20926124
IGHE interacts with HDAC3 (physical association; IGHE dna). chromatin immunoprecipitation assay, B cell, peripheral blood mononuclear cell, PMID 20926124
IGHE interacts with NCOR2 (physical association; IGHE dna). chromatin immunoprecipitation assay, B cell, peripheral blood mononuclear cell, PMID 20926124
IGHE interacts with RXRA (physical association; IGHE dna). chromatin immunoprecipitation assay, B cell, peripheral blood mononuclear cell, PMID 20926124
IGHE interacts with VDR (physical association; IGHE dna). chromatin immunoprecipitation assay, B cell, peripheral blood mononuclear cell, PMID 20926124